penindolenes biosynthetic gene cluster (FunBGCs FBGC00737)

Organism: Penicillium brocae MA-231

Genes, in cluster order
- pbaA (BDW46082.1; 498 aa, -): aminotransferase PbaA
- pbaB (BDW46083.1; 489 aa, -): cytochrome P450 monooxygenase PbaB
- pbaC (BDW46084.1; 507 aa, -): decarboxylase PbaC
- pbaD (BDW46085.1; 443 aa, -): glutamine synthetase PbaD
- pbaE (BDW46086.1; 419 aa, +): DMATS-type prenyltransferase PbaE
- pbaF (BDW46087.1; 400 aa, -): hypothetical protein PbaF
- pbaG (BDW46088.1; 160 aa, -): putative transcription-related protein PbaG
- pbaH (BDW46089.1; 500 aa, +): major facilitator superfamily transporter PbaH

References: PMID 38635317